enduracididine beta-hydroxylase
KEGG ortholog K20157
Symbol: mppO
EC: 1.14.11.40

Pathways:
Biosynthesis of various other secondary metabolites (map00997)
Metabolic pathways (map01100)
Biosynthesis of secondary metabolites (map01110)

Modules:
Guanitoxin biosynthesis, arginine => guanitoxin (M01067)

Functional classification:
KEGG Orthology (KO) > Not Included in Pathway or Brite > Unclassified: metabolism > Enzymes with EC numbers
Enzymes > 1. Oxidoreductases > 1.14  Acting on paired donors, with incorporation or reduction of molecular oxygen > 1.14.11  With 2-oxoglutarate as one donor, and incorporation of one atom of oxygen into each donor > 1.14.11.40  enduracididine beta-hydroxylase

Cross-references:
COG: COG2175

References:
Magarvey NA et al. Biosynthetic pathway for mannopeptimycins, lipoglycopeptide antibiotics active against drug-resistant gram-positive pathogens. Antimicrob Agents Chemother 50:2167-77 (2006) doi:10.1128/AAC.01545-05
